# GPR158
Organism: Homo sapiens
Protein name: Metabotropic glycine receptor

Ligands in cell-cell communication lists:
1. BGLAP (Osteocalcin): listed by ConnectomeDB2025; inferred from the human pair; PMID 28851741